Phospholipid metabolism in Lactiplantibacillus plantarum (strain ATCC BAA-793 / NCIMB 8826 / WCFS1) (Lactobacillus plantarum)

Class: Lipid metabolism

Member: Phosphate acyltransferase, gene plsX (lp_1628), UniProt Q88WK2, EC 2.3.1.274
  a fatty acyl-[ACP] + phosphate = an acyl phosphate + holo-[ACP] [RHEA:42292]
  Location: Cytoplasm
  Function: Catalyzes the reversible formation of acyl-phosphate (acyl-PO(4)) from acyl-[acyl-carrier-protein] (acyl-ACP). This enzyme utilizes acyl-ACP as fatty acyl donor, but not acyl-CoA.
  Evidence for the pathway: by sequence model
Member: Glycerol-3-phosphate acyltransferase, gene plsY (lp_1842), UniProt Q88W28, EC 2.3.1.275
  an acyl phosphate + sn-glycerol 3-phosphate = a 1-acyl-sn-glycero-3-phosphate + phosphate [RHEA:34075]
  Location: Cell membrane; Multi-pass membrane protein
  Function: Catalyzes the transfer of an acyl group from acyl-phosphate (acyl-PO(4)) to glycerol-3-phosphate (G3P) to form lysophosphatidic acid (LPA). This enzyme utilizes acyl-phosphate as fatty acyl donor, but not acyl-CoA or acyl-ACP.
  Evidence for the pathway: by sequence model
